Curated chemical-gene interactions, Comparative Toxicogenomics Database
Organism: Homo sapiens

Effects on cell and tissue processes:
- the compound analog results in increased cell death, in MCF-7 Cells (PMID 22560901)
- the compound results in decreased cell population proliferation, in MCF-7 Cells (PMID 22560901)
- [epigallocatechin gallate affects regulation of cellular metabolic process] which results in decreased abundance of the compound, in HT29 Cells (PMID 32512070)

Compound: narasin (MeSH C013612)
